MNXR201604: reaction in the MetaNetX namespace

Reaction: CO2 (MNXM13) + 5-aminoethoxy-methyl-dUMP in DNA (MNXM1563368) = 5-O-(L-seryl)-dTMP in DNA (MNXM1563367)
Not balanced or not checked.

The same reaction in each source database:
- Rhea 71571: 5-O-(L-seryl)-dTMP in DNA + H(+) = 5-aminoethoxy-methyl-dUMP in DNA + CO2
